Organism: Homo sapiens
Category: Metabolic

## Description
Gadoversetamide is a drug that is not metabolized by the human body as determined by current research and biotransformer analysis. Gadoversetamide passes through the liver and is then excreted from the body mainly through the kidney.

## Proteins
Solute carrier organic anion transporter family member 1B1 (SLCO1B1, Q9Y6L6)

## Compounds and other labels in the diagram
Gadoversetamide; Ipratropium bromide; Liver

## References
PMID 29126136, PMID 10358072, PMID 10601278, PMID 10644574

Pathway: Ipratropium bromide Drug Metabolism Pathway (SMP0145441, PW147110)